Organism: Homo sapiens

Receptors in cell-cell communication lists:
1. CXCR2 (C-X-C chemokine receptor type 2): listed by CellTalkDB, Cellinker (via LIANA), LIANA consensus, LRdb, OmniPath ligrecextra, Ramilowski 2015, connectomeDB2020, iTALK; secreted ligand; literature supported; PMID 19435808, 21876773

Ligand: VASP
Protein name: Vasodilator-stimulated phosphoprotein